Loss of LAT1 sex-dependently delays recovery after caerulein-induced acute pancreatitis
Loss of LAT1 sex-dependently delays recovery after caerulein-induced acute pancreatitis. Cristina M Hagen, et al. World J Gastroenterol. 2022 Mar 14;28(10):1024-1054. PMC8968515, F9

LAT1 ablation affects the initial metabolic adaptation that is necessary for the efficient repair after acute pancreatitis. Acinar cells have a pyramidal shape and display a typical secretory machinery with a well-developed rough endoplasmic reticulum (RER) and Golgi apparatus (Golgi), which are localized to the perinuclear region, as well as lysosomes (Lys). In the apical region, digestive enzymes are stored in zymogen granules (ZG). A: Amino acid transporters (AAT) are expressed on the basolateral membrane of acinar cells and are responsible for the transportation of amino acids into the cells to maintain the synthesis of secreted enzymes; this is so they can be used as an energy source and to guarantee cell growth and regeneration after injury. LAT1 exchanges leucine (Leu) with other neutral amino acids (nAA), and the amino acid flow acts as an upstream regulator of the mammalian target of rapamycin (mTOR) pathway, which regulates protein synthesis and enables cell differentiation/survival. Morphology, enzyme expression, and other AAT expressions did not differ between healthy LAT1 wild-type (LAT1-wt, white, left-hand panel) and healthy LAT1 knockout (LAT1-ko, gray, right-hand panel) mice over the period observed in this study; B: During the early phase of AP, the remaining acinar cells entered a metabolic arrest, dedifferentiated, and temporarily reduced their secretory phenotype. An increase in autophagy (AL, autolysosome), followed by the re-activation of the mTOR pathway is decisive for the later steps of regeneration. LAT1 expression is maintained on acinar cells of LAT1-wt mice in this early phase, and it plays a role in the reactivation of mTOR. In LAT1-ko mice, the massive reduction of secretory enzyme expression was accompanied by markers of defective autophagy and a less-efficient activation of mTOR; C: Three days after the initial injury, LAT1-ko acinar cells were less differentiated and presented more areas of acinar-to-ductal metaplasia (ADM), expressed less secretory enzymes, and showed increased fibrosis. The delayed regeneration observed in acinar cells lacking LAT1 suggests that this occurred as a result of the improperly activated early metabolic response after injury.

Text mining of the figure suggests these Homo sapiens genes: MTOR, 107966124, ADM
Text mining of the figure suggests these Mus musculus genes: ap, Mtor, 107966128, Lat, Adm
